Xanthine:oxygen oxidoreductase
KEGG reaction R02107

Equation
Xanthine + H2O + Oxygen <=> Urate + Hydrogen peroxide

Compounds
- H2O (C00001, H2O)
- Oxygen (C00007, O2)
- Hydrogen peroxide (C00027, H2O2)
- Urate (C00366, C5H4N4O3)
- Xanthine (C00385, C5H4N4O2)

Substrate-product pairs
- Urate / Xanthine (RC00143)
- Oxygen / Hydrogen peroxide (RC02755)

Pathways
- Purine metabolism (map00230)
- Metabolic pathways (map01100)

Modules
- Purine degradation, xanthine => urea (M00546)
- Adenine ribonucleotide degradation, AMP => Urate (M00958)
- Guanine ribonucleotide degradation, GMP => Urate (M00959)

Enzymes
- xanthine oxidase (EC 1.17.3.2)

Orthologs
- xanthine dehydrogenase/oxidase (XDH, K00106): human XDH; Arabidopsis XDH1, XDH2

Cross-references
- RHEA: 21135
